MNXR166434: alditol oxidase

Reaction: an aldose (MNXM1088966) + H2O2 (MNXM732620) = an alditol (MNXM1088967) + O2 (MNXM735438)
Not balanced or not checked.
Compounds:
- an aldose (MNXM1088966; rheaP:9554)
- H2O2 (MNXM732620; chebi:16240), H2O2, charge 0, SMILES [H]OO[H]
- an alditol (MNXM1088967; rheaP:9555)
- O2 (MNXM735438; chebi:15379), O2, charge 0, SMILES O=O
EC numbers: 1.1.3.41 (alditol oxidase)

The same reaction in each source database:
- Rhea 25908: an alditol + O2 = an aldose + H2O2
